Pathway: Calvin cycle
Organism: Chlamydomonas reinhardtii (Chlamydomonas smithii)

Class: Carbohydrate biosynthesis

Member: Sedoheptulose-1,7-bisphosphatase, chloroplastic, gene CSBP, UniProt P46284, EC 3.1.3.37
  D-sedoheptulose 1,7-bisphosphate + H2O = D-sedoheptulose 7-phosphate + phosphate [RHEA:17461]
  Cofactors: Mg(2+)
  Location: Plastid, chloroplast
Member: Glyceraldehyde-3-phosphate dehydrogenase A, chloroplastic, gene GAPA, UniProt P50362, EC 1.2.1.13
  D-glyceraldehyde 3-phosphate + phosphate + NADP(+) = (2R)-3-phospho-glyceroyl phosphate + NADPH + H(+) [RHEA:10296]
  Location: Plastid, chloroplast
Member: Phosphoglycerate kinase, chloroplastic, UniProt P41758, EC 2.7.2.3
  (2R)-3-phosphoglycerate + ATP = (2R)-3-phospho-glyceroyl phosphate + ADP [RHEA:14801]
  Cofactors: Mg(2+)
  Location: Plastid, chloroplast
Member: Phosphoribulokinase, chloroplastic, gene PRKA, UniProt P19824, EC 2.7.1.19
  D-ribulose 5-phosphate + ATP = D-ribulose 1,5-bisphosphate + ADP + H(+) [RHEA:19365]
  Regulation: Light regulated via thioredoxin by reversible oxidation/reduction of sulfhydryl/disulfide groups.
  Location: Plastid, chloroplast
